Cadmium Chloride
Daphnia magna, Comparative Toxicogenomics Database, MeSH D019256

Cadmium Chloride results in increased expression of mRNA:
- A2, CHT2, CTRB2, CYP4G15, G6PC1, GM2A, GPX5, RPS20, RPS3, SOD1, STA, TRYP, UBN1 (PMID 18409656)
- CA1, CRNKL1, DDX17, F13A1, FLNA, HEBP2, VENTX1.2.S (PMID 17582521)
- CHT10, JHE, MFAS (PMID 19187980)
- VTG2 (PMID 21216345)

Cadmium Chloride results in decreased expression of mRNA:
- ATPSYNBETA, AURKA, FCGBP, HRB87F, HSPD1, RTCA, SEL1L, TTR, VTG1, VTG2 (PMID 17582521)
- CAD74A, CBR-GRSP-2, CHER, COL1A2, CPR111, RESILIN, VATPC (PMID 19187980)
- GLUD2, TCP1, TRYP (PMID 18409656)

Cadmium Chloride affects the expression of mRNA:
- ATP6, COX1, CPA1, EEF2, ND2, RPL32, RPS30 (PMID 18409656)

Interactions in context:
- [nickel chloride co-treated with Cadmium Chloride] results in increased expression of ACE mRNA (PMID 19187980)
- [nickel chloride co-treated with Cadmium Chloride] results in decreased expression of ATPSYNBETA mRNA (PMID 19187980)
- nickel chloride promotes the reaction [Cadmium Chloride results in decreased expression of AURKA mRNA] (PMID 19187980)
- [nickel chloride co-treated with Cadmium Chloride] results in decreased expression of CHER mRNA (PMID 19187980)
- [nickel chloride co-treated with Cadmium Chloride] results in decreased expression of COL1A2 mRNA (PMID 19187980)
- [nickel chloride co-treated with Cadmium Chloride] results in decreased expression of CORO mRNA (PMID 19187980)
- [nickel chloride co-treated with Cadmium Chloride] results in increased expression of CPA2 mRNA (PMID 19187980)
- [nickel chloride co-treated with Cadmium Chloride] results in increased expression of DDX17 mRNA (PMID 19187980)
- [nickel chloride co-treated with Cadmium Chloride] results in decreased expression of FABP3 mRNA (PMID 19187980)
- [nickel chloride co-treated with Cadmium Chloride] results in decreased expression of GDH mRNA (PMID 19187980)
- [nickel chloride co-treated with Cadmium Chloride] results in decreased expression of GPD1 mRNA (PMID 19187980)
- [nickel chloride co-treated with Cadmium Chloride] results in increased expression of LDHD mRNA (PMID 19187980)
- [nickel chloride co-treated with Cadmium Chloride] results in increased expression of MANBA mRNA (PMID 19187980)
- [nickel chloride co-treated with Cadmium Chloride] results in increased expression of MEP1B mRNA (PMID 19187980)
- [nickel chloride co-treated with Cadmium Chloride] results in increased expression of MOXD1 mRNA (PMID 19187980)
- [nickel chloride co-treated with Cadmium Chloride] results in decreased expression of MRPL4 mRNA (PMID 19187980)
- [nickel chloride co-treated with Cadmium Chloride] results in decreased expression of NAPG mRNA (PMID 19187980)
- [nickel chloride co-treated with Cadmium Chloride] results in decreased expression of NIPSNAP1 mRNA (PMID 19187980)
- [nickel chloride co-treated with Cadmium Chloride] results in increased expression of NLE1 mRNA (PMID 19187980)
- [nickel chloride co-treated with Cadmium Chloride] results in decreased expression of PGK2 mRNA (PMID 19187980)
- [nickel chloride co-treated with Cadmium Chloride] results in increased expression of PRPF8 mRNA (PMID 19187980)
- [nickel chloride co-treated with Cadmium Chloride] results in decreased expression of PSME4 mRNA (PMID 19187980)
- [nickel chloride co-treated with Cadmium Chloride] results in decreased expression of PUS10 mRNA (PMID 19187980)
- Cadmium Chloride inhibits the reaction [nickel chloride results in increased expression of RESILIN mRNA] (PMID 19187980)
- [nickel chloride co-treated with Cadmium Chloride] results in increased expression of RH4 mRNA (PMID 19187980)
- [nickel chloride co-treated with Cadmium Chloride] results in decreased expression of RRM2 mRNA (PMID 19187980)
- Cadmium Chloride promotes the reaction [nickel chloride results in decreased expression of RTCA mRNA] (PMID 19187980)
- nickel chloride promotes the reaction [Cadmium Chloride results in decreased expression of RTCA mRNA] (PMID 19187980)
- [nickel chloride co-treated with Cadmium Chloride] results in decreased expression of SEC14L2 mRNA (PMID 19187980)
- [nickel chloride co-treated with Cadmium Chloride] results in decreased expression of SEL1L mRNA (PMID 19187980)
- [nickel chloride co-treated with Cadmium Chloride] results in decreased expression of USP14 mRNA (PMID 19187980)
- Cadmium Chloride inhibits the reaction [nickel chloride results in increased expression of VATPC mRNA] (PMID 19187980)
- [nickel chloride co-treated with Cadmium Chloride] results in decreased expression of VTG1 mRNA (PMID 19187980)
- [nickel chloride co-treated with Cadmium Chloride] results in decreased expression of VTG2 mRNA (PMID 19187980)
- [nickel chloride co-treated with Cadmium Chloride] results in decreased expression of WDR3 mRNA (PMID 19187980)
